Organism: Mycoplasmoides pneumoniae (strain ATCC 29342 / M129 / Subtype 1) (Mycoplasma pneumoniae)

Sub-pathway: sn-glycerol 3-phosphate from glycerol
Step 1 of 1: Glycerol kinase, gene glpK (MPN_050), UniProt P75064, EC 2.7.1.30
  glycerol + ATP = sn-glycerol 3-phosphate + ADP + H(+) [RHEA:21644]
  Regulation: Inhibited by fructose 1,6-bisphosphate (FBP).
  Function: Key enzyme in the regulation of glycerol uptake and metabolism. Catalyzes the phosphorylation of glycerol to yield sn-glycerol 3-phosphate.
  Evidence for the pathway: by sequence model

Sub-pathway: glycerone phosphate from sn-glycerol 3-phosphate (aerobic route)
Step 1 of 1: Glycerol 3-phosphate oxidase, gene glpD (MPN_051), UniProt P75063, EC 1.1.3.21
  sn-glycerol 3-phosphate + O2 => dihydroxyacetone phosphate + H2O2 [RHEA:18369] PMID:19028882, PMID:25712468
  Cofactors: FAD
  Location: Cytoplasm. Cell membrane; Lipid-anchor
  Evidence for the pathway: experimental (PMID:19028882)

Pathway: glycerol degradation via glycerol kinase pathway (polyol metabolism) in Mycoplasmoides pneumoniae (strain ATCC 29342 / M129 / Subtype 1) (Mycoplasma pneumoniae).
